Reaction: D-gluconate (MNXM341) [side 1] = D-gluconate (MNXM341) [side 2]
Mass and charge balanced. Transport between compartments.
Compounds:
- D-gluconate (MNXM341; chebi:18391), C6H11O7, charge -1, SMILES O=C([O-])[C@H](O)[C@@H](O)[C@H](O)[C@H](O)CO

The same reaction in each source database:
- BiGG: D Gluconate C6H11O7 [model boundary] = D Gluconate C6H11O7 [extracellular]
- BiGG: D-Gluconate [model boundary] = D-Gluconate [extracellular]
- BiGG: D-Gluconate [extracellular] = D-Gluconate [cytosol]
- BiGG: D-Gluconate [periplasm] = D-Gluconate [extracellular]
- Rhea: D-gluconate(in) = D-gluconate(out)
- SABIO-RK: Gluconate [inside] <=> Gluconate [outside]
- ModelSEED: GLCN [inside] = GLCN [outside]
- ModelSEED: GLCN [outside] = GLCN [inside]
- VMH: D-gluconate [cytosol] => D-gluconate [extracellular]
- VMH: D-gluconate [extracellular] => D-gluconate [periplasm]

Names: D Gluconate exchange; D-Gluconate exchange; Assumed Passive Diffusion into Extracellular Space; D-gluconate transport via diffusion (extracellular to periplasm); D-gluconate transport via diffusion; GLCNtex; transport of gluconate (passive); transport of gluconate [extraorganism-cytosol](passive); TRANS-RXN-GLUCONATE

Source identifiers: BiGG EX_glcn__D_e, BiGG EX_glcn_e, BiGG GLCNte, BiGG GLCNtex, Rhea 76139, SABIO-RK 13786, ModelSEED rxn08610, ModelSEED rxn12424, VMH GLCNte, VMH GLCNtex
MetaNetX MNXR100210
